DUT: pathway-derived functional interactions
Reactome functional interaction network. Organism: Homo sapiens.

DUT is functionally linked, without direction, to [same complex] PPARA.
DUT is functionally linked, without direction, to [same reaction] MAPK1, MAPK3.